MNXR145384: L-amino acid ligase (ser-gln)

Reaction: L-glutamine (MNXM37) + ATP (MNXM3) + L-serine (MNXM737787) = ADP (MNXM40333) + Ser-Gln (MNXM732564) + phosphate (MNXM9)
Not balanced or not checked.
Compounds:
- L-glutamine (MNXM37; chebi:58359), C5H10N2O3, charge 0, SMILES NC(=O)CC[C@H]([NH3+])C(=O)[O-]
- ATP (MNXM3; chebi:30616), C10H12N5O13P3, charge -4, SMILES NC1=NC=NC2=C1N=CN2[C@@H]1O[C@H](COP(=O)([O-])OP(=O)([O-])OP(=O)([O-])[O-])[C@@H](O)[C@H]1O
- L-serine (MNXM737787; chebi:33384), C3H7NO3, charge 0, SMILES [NH3+][C@@H](CO)C(=O)[O-]
- ADP (MNXM40333; chebi:456216), C10H12N5O10P2, charge -3, SMILES NC1=NC=NC2=C1N=CN2[C@@H]1O[C@H](COP(=O)([O-])OP(=O)([O-])[O-])[C@@H](O)[C@H]1O
- Ser-Gln (MNXM732564; seedM:cpd15624)
- phosphate (MNXM9; chebi:43474), HO4P, charge -2, SMILES [H]OP(=O)([O-])[O-]

The same reaction in each source database:
- ModelSEED rxn09927 (L-amino acid ligase (ser-gln); LAAL37): ATP + L-Glutamine + L-Serine = ADP + Phosphate + H+ + Ser-Gln
